Organism: Pseudomonas putida (Arthrobacter siderocapsulatus)

Member: Phenylacetate-coenzyme A ligase, gene paaK, UniProt O33469, EC 6.2.1.30
  2-phenylacetate + ATP + CoA => phenylacetyl-CoA + AMP + diphosphate [RHEA:20956] PMID:2324116
  Regulation: Inhibited by divalent cations (zinc, copper, mercury) and by the sulfhydryl reagents 5,5-dithiobis(2-nitrobenzoic acid), N-ethylmaleimide and p-chloromercuribenzoate.
  Evidence for the pathway: curator inference (PMID:8969218, PMID:9600981)

Pathway: phenylacetate degradation (aromatic compound metabolism) in Pseudomonas putida (Arthrobacter siderocapsulatus).
